Organism: Homo sapiens
Source: miRTarBase
Content: experimentally tested microRNA to target interactions; genes are those of the organism named

Weak evidence from HITS-CLIP, PMID 19536157 (8):
- ASCL2 (achaete-scute family bHLH transcription factor 2)
- CHRNE (cholinergic receptor nicotinic epsilon subunit)
- DMRT2 (doublesex and mab-3 related transcription factor 2)
- FADS3 (fatty acid desaturase 3)
- FNBP4 (formin binding protein 4)
- SV2B (synaptic vesicle glycoprotein 2B)
- TSPAN11 (tetraspanin 11)
- VCAM1 (vascular cell adhesion molecule 1)

Weak evidence from HITS-CLIP, PMID 22927820 (1):
- PKD1 (polycystin 1, transient receptor potential channel interacting)

Weak evidence from HITS-CLIP, PMID 23313552 (11):
NIF3L1 ANGEL1 GDPD5 CAPZB BRIX1 SERBP1 MIDN MLLT1 NUP35 ARL6IP1 CERK

Weak evidence from HITS-CLIP, PMID 23706177 (1):
CIITA

Weak evidence from HITS-CLIP, PMID 23824327 (8):
ETFDH, IPCEF1, PTDSS2, GUF1, CCDC85C, RASSF4, CYLD, SLC30A3

Weak evidence from HITS-CLIP, PMID 24906430 (1):
ERBB2

Weak evidence from HITS-CLIP, PMID 28735896 (1):
KCNK5

Weak evidence from PAR-CLIP, PMID 20371350 (6):
CACNA1C, TMEM184A, LY6H, ARHGDIA, MYO1C, THRA

Weak evidence from PAR-CLIP, PMID 21572407 (4):
CAMSAP2, DUSP28, RNF146, TXLNG

Weak evidence from PAR-CLIP, PMID 22012620 (6):
- FANCC (FA complementation group C)
- GABRA5 (gamma-aminobutyric acid type A receptor subunit alpha5)
- TSLP (thymic stromal lymphopoietin)
- SULT1B1 (sulfotransferase family 1B member 1)
- MED28 (mediator complex subunit 28)
- RPL28 (ribosomal protein L28)

Weak evidence from PAR-CLIP, PMID 22100165 (5):
- HDIP1 (HDAC and MIER1 interacting protein 1)
- PLXNA2 (plexin A2)
- ABI2 (abl interactor 2)
- CCND3 (cyclin D3)
- SEMA5A (semaphorin 5A)

Weak evidence from PAR-CLIP, PMID 22291592 (2):
LTBP2, SLC2A13

Weak evidence from PAR-CLIP, PMID 23446348 (3):
ANKRD23, HOXA11, BCL2L13

Weak evidence from PAR-CLIP, PMID 23592263 (86):
ZNF444, MTHFSD, GLG1, PIP4K2A, EPHA2, THBS1, UPK3BL1, COMMD5, CDK2, BTG2, KHSRP, TOB2, TFDP1, SPATA2, MICOS10-NBL1, TTF2, SNAP23, ZNF134, SLC29A2, CCL22, PAX2, ACVR1B, DTHD1, NACC1, TBC1D25,
EIF5AL1, ZFHX3, UBALD1, MARCKSL1, KLHL12, KRT80, CAPN15, OGT, POLR2J3, SCO1, ASXL1, ATXN7L3, PHB2, FKBP5, ATP2A3, RPL36, NBL1, DPM2, ERC1, PCSK4, SOX11, RAPGEF1, AKAP11, CCL11, ZNF3,
ST7L, ZC3HAV1L, NUFIP2, ENTPD7, CLASP1, SAA1, NGFR, SYT7, AMD1, KIFC2, MIDEAS, CYP4A22, PDPR, CYP4A11, VPS39, CES2, QRSL1, VCL, PCSK2, SND1, SLC29A1, SLC30A7, ATXN7L3B, TMPRSS5, MINK1,
STAT3, AEN, TJP3, NPTXR, MXRA7, DDN, DUSP9, CACNB1, SH3RF1, KCTD15, GRK2

Weak evidence from PAR-CLIP, PMID 24398324 (1):
ZFP36L1

Weak evidence from PAR-CLIP, PMID 26701625 (63):
PGAM4, SFT2D2, AGO2, GNA12, MAP2K7, MEF2D, SNX11, PTGES2, PGAM1, ELL, NFIC, SLC7A5, LRRC59, LMNB2, HGS, CALM3, TRIM28, GIPC1, SLC6A17, CASTOR2, PRSS8, BBS5, CLUH, CDC37, CFL1,
RALY, CDR2L, BZW1, ZNF471, PTPN6, PHF21A, KANK2, MSX1, INAFM1, GTF2F1, SLC25A23, CD44, MCL1, TM9SF4, TPD52L2, PGAM5, HMGA1, FKBP8, MDFI, CBX6, SELENON, IP6K1, CHCHD10, DDA1, SPRYD3,
ECE1, MAP2K3, RNH1, NACC2, NIPA2, SCML2, RETREG2, ZNF516, HOXB6, SBNO1, ZNF496, FIBCD1, AGAP1

Weak evidence from PAR-CLIP, PMID 27292025 (11):
- ISY1 (ISY1 spliceosome associated protein)
- MNT (MAX network transcriptional repressor)
- SOAT1 (sterol O-acyltransferase 1)
- MED7 (mediator complex subunit 7)
- ADGRL1 (adhesion G protein-coupled receptor L1)
- NBPF11 (NBPF member 11)
- MRRF (mitochondrial ribosome recycling factor)
- PPIL6 (peptidylprolyl isomerase like 6)
- AKR7A2 (aldo-keto reductase family 7 member A2)
- RAB11B (RAB11B, member RAS oncogene family)
- HMGN2 (high mobility group nucleosomal binding domain 2)

microRNA: hsa-miR-6754-5p
